KIF25
Organism: Homo sapiens
Identifier: Q9UIL4
Protein name: Kinesin-like protein KIF25

Regulation collected from pathway and interaction resources:
- AR (Androgen receptor) regulates transcription of KIF25 [HTRIdb; PMID 20610535]

Intercellular roles and location: intracellular